Amoxicillin
Danio rerio, Comparative Toxicogenomics Database, MeSH D000658

Amoxicillin results in increased expression of mRNA:
- cat, gpx1a, hmox1a, nfe2l2a, nqo1 (PMID 39910692)

Amoxicillin results in increased activity of protein:
- cat (PMID 39910692)

Amoxicillin results in decreased expression of mRNA:
- keap1a (PMID 39910692)

Interactions in context:
- [Arsenic Trioxide co-treated with Amoxicillin] results in increased activity of CAT protein (PMID 39910692)
- [Arsenic Trioxide co-treated with Sodium Fluoride] promotes the reaction [Amoxicillin results in increased activity of CAT protein] (PMID 39910692)
- Arsenic Trioxide promotes the reaction [Amoxicillin results in increased expression of CAT mRNA] (PMID 39910692)
- Arsenic Trioxide promotes the reaction [Sodium Fluoride promotes the reaction [Amoxicillin results in increased activity of CAT protein]] (PMID 39910692)
- Arsenic Trioxide promotes the reaction [Sodium Fluoride promotes the reaction [Amoxicillin results in increased expression of CAT mRNA]] (PMID 39910692)
- Sodium Fluoride promotes the reaction [Amoxicillin results in increased activity of CAT protein] (PMID 39910692)
- Sodium Fluoride promotes the reaction [Amoxicillin results in increased expression of CAT mRNA] (PMID 39910692)
- Sodium Fluoride promotes the reaction [Arsenic Trioxide promotes the reaction [Amoxicillin results in increased expression of CAT mRNA]] (PMID 39910692)
- [Arsenic Trioxide co-treated with Amoxicillin co-treated with Sodium Fluoride] results in increased expression of GPX1A mRNA (PMID 39910692)
- [Arsenic Trioxide co-treated with Amoxicillin] results in increased expression of GPX1A mRNA (PMID 39910692)
- Arsenic Trioxide inhibits the reaction [Amoxicillin results in increased expression of GPX1A mRNA] (PMID 39910692)
- [Arsenic Trioxide co-treated with Amoxicillin] results in increased expression of HMOX1A mRNA (PMID 39910692)
- [Arsenic Trioxide co-treated with Sodium Fluoride co-treated with Amoxicillin] results in increased expression of HMOX1A mRNA (PMID 39910692)
- Arsenic Trioxide inhibits the reaction [Amoxicillin results in increased expression of HMOX1A mRNA] (PMID 39910692)
- Arsenic Trioxide inhibits the reaction [Sodium Fluoride promotes the reaction [Amoxicillin results in increased expression of HMOX1A mRNA]] (PMID 39910692)
- [Sodium Fluoride co-treated with Arsenic Trioxide] inhibits the reaction [Amoxicillin results in increased expression of HMOX1A mRNA] (PMID 39910692)
- Sodium Fluoride promotes the reaction [Amoxicillin results in increased expression of HMOX1A mRNA] (PMID 39910692)
- [Arsenic Trioxide co-treated with Sodium Fluoride co-treated with Amoxicillin] results in decreased expression of KEAP1A mRNA (PMID 39910692)
- Arsenic Trioxide inhibits the reaction [Sodium Fluoride promotes the reaction [Amoxicillin results in decreased expression of KEAP1A mRNA]] (PMID 39910692)
- Arsenic Trioxide promotes the reaction [Amoxicillin results in decreased expression of KEAP1A mRNA] (PMID 39910692)
- Sodium Fluoride inhibits the reaction [Arsenic Trioxide promotes the reaction [Amoxicillin results in decreased expression of KEAP1A mRNA]] (PMID 39910692)
- Sodium Fluoride promotes the reaction [Amoxicillin results in decreased expression of KEAP1A mRNA] (PMID 39910692)
- Arsenic Trioxide promotes the reaction [Amoxicillin results in increased expression of NFE2L2A mRNA] (PMID 39910692)
- Arsenic Trioxide promotes the reaction [[Sodium Fluoride co-treated with Amoxicillin] results in increased expression of NFE2L2A mRNA] (PMID 39910692)
- [Sodium Fluoride co-treated with Amoxicillin] results in increased expression of NFE2L2A mRNA (PMID 39910692)
- [Sodium Fluoride co-treated with Arsenic Trioxide] promotes the reaction [Amoxicillin results in increased expression of NFE2L2A mRNA] (PMID 39910692)
- Sodium Fluoride promotes the reaction [Arsenic Trioxide promotes the reaction [Amoxicillin results in increased expression of NFE2L2A mRNA]] (PMID 39910692)
- [Arsenic Trioxide co-treated with Sodium Fluoride co-treated with Amoxicillin] results in increased expression of NQO1 mRNA (PMID 39910692)
- Arsenic Trioxide promotes the reaction [Amoxicillin results in increased expression of NQO1 mRNA] (PMID 39910692)
- Sodium Fluoride inhibits the reaction [Arsenic Trioxide promotes the reaction [Amoxicillin results in increased expression of NQO1 mRNA]] (PMID 39910692)
- Sodium Fluoride promotes the reaction [Amoxicillin results in increased expression of NQO1 mRNA] (PMID 39910692)

Effects on cell and tissue processes:
- Amoxicillin affects developmental process, in Embryo, Nonmammalian (PMID 29920285)
- Amoxicillin affects glutathione metabolic process, in Kidney (PMID 39910692)
- [Amoxicillin affects glutathione metabolic process] which results in increased abundance of Glutathione, in Kidney (PMID 39910692)
- Arsenic Trioxide inhibits the reaction [[Amoxicillin affects glutathione metabolic process] which results in increased abundance of Glutathione], in Kidney (PMID 39910692)
- [Sodium Fluoride co-treated with Arsenic Trioxide] promotes the reaction [[Amoxicillin affects glutathione metabolic process] which results in increased abundance of Glutathione], in Kidney (PMID 39910692)
- Amoxicillin results in decreased glutathione transferase activity, in Embryo, Nonmammalian (PMID 29920285)
- Amoxicillin results in decreased lactate dehydrogenase activity, in Embryo, Nonmammalian (PMID 29920285)
- [Arsenic Trioxide co-treated with Amoxicillin] results in increased leukocyte migration involved in inflammatory response, in Kidney (PMID 39910692)
- [Sodium Fluoride co-treated with Amoxicillin] results in increased leukocyte migration involved in inflammatory response, in Kidney (PMID 39910692)
- [Amoxicillin co-treated with Arsenic Trioxide] results in increased lipid oxidation, in Kidney (PMID 39910692)
- [[Amoxicillin co-treated with Arsenic Trioxide] results in increased lipid oxidation] which results in increased abundance of Malondialdehyde, in Kidney (PMID 39910692)
- [Amoxicillin co-treated with Sodium Fluoride] results in increased lipid oxidation, in Kidney (PMID 39910692)
- [[Amoxicillin co-treated with Sodium Fluoride] results in increased lipid oxidation] which results in increased abundance of Malondialdehyde, in Kidney (PMID 39910692)
- Amoxicillin results in increased lipid oxidation, in Kidney (PMID 39910692)
- [Amoxicillin results in increased lipid oxidation] which results in increased abundance of Malondialdehyde, in Kidney (PMID 39910692)
- [Arsenic Trioxide co-treated with Sodium Fluoride] promotes the reaction [[Amoxicillin results in increased lipid oxidation] which results in increased abundance of Malondialdehyde], in Kidney (PMID 39910692)
- Arsenic Trioxide promotes the reaction [[[Amoxicillin co-treated with Sodium Fluoride] results in increased lipid oxidation] which results in increased abundance of Malondialdehyde], in Kidney (PMID 39910692)
- Sodium Fluoride promotes the reaction [[[Amoxicillin co-treated with Arsenic Trioxide] results in increased lipid oxidation] which results in increased abundance of Malondialdehyde], in Kidney (PMID 39910692)
- [Arsenic Trioxide co-treated with Amoxicillin] results in increased necrotic cell death, in Kidney (PMID 39910692)
- [Amoxicillin co-treated with Arsenic Trioxide] results in increased reactive oxygen species metabolic process, in Kidney (PMID 39910692)
- [[Amoxicillin co-treated with Arsenic Trioxide] results in increased reactive oxygen species metabolic process] which results in increased abundance of Reactive Oxygen Species, in Kidney (PMID 39910692)
- Amoxicillin results in increased reactive oxygen species metabolic process, in Kidney (PMID 39910692)
- [Amoxicillin results in increased reactive oxygen species metabolic process] which results in increased abundance of Reactive Oxygen Species, in Kidney (PMID 39910692)
- [Arsenic Trioxide co-treated with Sodium Fluoride] promotes the reaction [[Amoxicillin results in increased reactive oxygen species metabolic process] which results in increased abundance of Reactive Oxygen Species], in Kidney (PMID 39910692)
- Sodium Fluoride promotes the reaction [[Amoxicillin results in increased reactive oxygen species metabolic process] which results in increased abundance of Reactive Oxygen Species], in Kidney (PMID 39910692)
